myzap (ZFIN:ZDB-GENE-041111-91)
Organism: Danio rerio
Type: Gene Ontology causal activity model

Annotated activities:
- myzap has no recorded molecular function [no data found: GO_REF:0000015]
- myzap acts causally upstream of or within heart contraction [mutant phenotype: PMID 20093627]